MNXR155589: Diacylglycerol kinase(22:6(4Z,7Z,10Z,13Z,16Z,19Z)/18:0)

Reaction: 1,2-Diacyl-sn-glycerol(22:6(4Z,7Z,10Z,13Z,16Z,19Z)/18:0) (MNXM1091579) + ATP (MNXM3) = 1-4,7,10,13,16,19-docosahexaenoyl-2-octadecanoyl-sn-glycerol-3-phosphate (MNXM1093586) + ADP (MNXM40333)
Not balanced or not checked.
Compounds:
- 1,2-Diacyl-sn-glycerol(22:6(4Z,7Z,10Z,13Z,16Z,19Z)/18:0) (MNXM1091579; biggM:12dgr226n3180)
- ATP (MNXM3; chebi:30616), C10H12N5O13P3, charge -4, SMILES NC1=NC=NC2=C1N=CN2[C@@H]1O[C@H](COP(=O)([O-])OP(=O)([O-])OP(=O)([O-])[O-])[C@@H](O)[C@H]1O
- 1-4,7,10,13,16,19-docosahexaenoyl-2-octadecanoyl-sn-glycerol-3-phosphate (MNXM1093586; biggM:pa226n3180)
- ADP (MNXM40333; chebi:456216), C10H12N5O10P2, charge -3, SMILES NC1=NC=NC2=C1N=CN2[C@@H]1O[C@H](COP(=O)([O-])OP(=O)([O-])[O-])[C@@H](O)[C@H]1O

The same reaction in each source database:
- BiGG DAGK_DHA_STC_c (Diacylglycerol kinase(22:6(4Z,7Z,10Z,13Z,16Z,19Z)/18:0)): ADP C10H12N5O10P2 + H+ + 1-4,7,10,13,16,19-docosahexaenoyl-2-octadecanoyl-sn-glycerol-3-phosphate = ATP C10H12N5O13P3 + 1,2-Diacyl-sn-glycerol(22:6(4Z,7Z,10Z,13Z,16Z,19Z)/18:0)
